ALOX5-DICER1 complex
Homo sapiens, CORUM

5-lipoxygenase (ALOX5) modulates expression of distinct miRNA clusters on the pri-miRNA level as well as the processing of let-7e by Dicer. In PMID: 19022417 it was shown by GST-pulldown experiments that the C-terminus of DICER interacts with 5-lipoxygenase (ALOX5).

Synonyms: LOG5-DICER1 complex
Functions: cytoplasm; miRNA transcription
Cell line: MM6 cells
Purification: fluorescence microscopy; proximity labelling technology
Reference: PMID 33205517

Subunits (2):
- DICER1 (dicer 1, ribonuclease III): Endoribonuclease Dicer
- ALOX5 (arachidonate 5-lipoxygenase): Polyunsaturated fatty acid 5-lipoxygenase
